Wbp1l (MGI:MGI:107577)
GO-CAM causal activity model. Organism: Mus musculus.

Annotated activities:
- Wbp1l acts causally upstream of or within positive regulation of protein ubiquitination (input Nedd4l) [direct assay: PMID 31845480]
- Wbp1l acts causally upstream of or within CXCL12-activated CXCR4 signaling pathway [RNAi: PMID 31845480]
- Wbp1l acts causally upstream of or within positive regulation of protein ubiquitination (input Wwp1) [direct assay: PMID 31845480]
- Wbp1l acts causally upstream of or within positive regulation of protein ubiquitination (input Wwp2) [direct assay: PMID 31845480]
- Wbp1l acts causally upstream of or within positive regulation of protein ubiquitination (input Cxcr4) [direct assay: PMID 31845480]
- Wbp1l acts causally upstream of or within positive regulation of protein ubiquitination (input Itch) [direct assay: PMID 31845480]
- Wbp1l acts causally upstream of or within CXCL12-activated CXCR4 signaling pathway (occurs in bone marrow) [mutant phenotype: PMID 31845480]
- Wbp1l acts causally upstream of or within hemopoiesis [mutant phenotype: PMID 31845480]
- Wbp1l has ubiquitin protein ligase binding; input Wwp1 [physical interaction: PMID 31845480]
- Wbp1l has ubiquitin protein ligase binding; input Itch [physical interaction: PMID 31845480]
- Wbp1l has ubiquitin protein ligase binding; input Nedd4l [physical interaction: PMID 31845480]
- Wbp1l has ubiquitin protein ligase binding; input Wwp2 [physical interaction: PMID 31845480]
Other statements:
- Wbp1l has no recorded location [no data found: GO_REF:0000015]